# NADPH:oxygen oxidoreductase
KEGG reaction R06387

## Equation
(1R,4S)-Iso-dihydrocarvone + NADPH + Oxygen + H+ <=> (4S,7R)-4-Isopropenyl-7-methyl-2-oxo-oxepanone + NADP+ + H2O

## Compounds
- H2O (C00001, H2O)
- NADPH (C00005, C21H30N7O17P3)
- NADP+ (C00006, C21H29N7O17P3)
- Oxygen (C00007, O2)
- H+ (C00080, H)
- (1R,4S)-Iso-dihydrocarvone (C11412, C10H16O)
- (4S,7R)-4-Isopropenyl-7-methyl-2-oxo-oxepanone (C11414, C10H16O2)

## Substrate-product pairs
- NADPH / NADP+ (RC00001)
- (1R,4S)-Iso-dihydrocarvone / (4S,7R)-4-Isopropenyl-7-methyl-2-oxo-oxepanone (RC01503)

## Pathways
- Limonene degradation (map00903)
- Microbial metabolism in diverse environments (map01120)

## Enzymes
- monocyclic monoterpene ketone monooxygenase (EC 1.14.13.105)
